# SNF2 related family
Organism: Homo sapiens
Source: HGNC, mainclass

Members (32):
ATRX, BTAF1, CHD1, CHD1L, CHD2, CHD3, CHD4, CHD5, CHD6, CHD7, CHD8, CHD9, EP400, ERCC6, ERCC6L, ERCC6L2, HELLS, HLTF, INO80, RAD54B, RAD54L, RAD54L2, SHPRH, SMARCA1, SMARCA2, SMARCA4, SMARCA5, SMARCAD1, SMARCAL1, SRCAP, TTF2, ZRANB3